Caption: Metabolites were mapped to a pathway database (in this case Reactome), and nodes, representing pathways (identified by pathway name in the database), is proportional to the number of metabolites contained in the pathway. Node colour intensity is associated to hypergeometric test accounting number of metabolites associated with home range and those potentially present in the specific pathway (node), while as edge width represent the percentage of shared metabolites between pathways and edge colour indicate the number of metabolites associated with home range.
Paper: Differential metabolic profiles associated to movement behaviour of stream-resident brown trout (Salmo trutta). Neus Oromi, et al. PLoS One. 2017;12(7):e0181697. PMC5531495, F3
Pathway figure: Differential metabolic profiles associated to movement behaviour of stream-resident brown trout (Salmo trutta)
